Linoleic Acid
Homo sapiens, Comparative Toxicogenomics Database, MeSH D019787

Linoleic Acid results in increased expression of protein:
- CCL2, IFNG, IL10, IL1B (PMID 16305726)
- CYP2A6, NFE2L2 (PMID 28555106)
- FADS2, SCD (PMID 21457203)
- CAT (PMID 10946007)
- PPARA (PMID 11172467)
- PPARG (PMID 25672876)

Linoleic Acid results in decreased activity of protein:
- CYP1A2, CYP2C19, CYP2C9, CYP2E1, CYP3A4 (PMID 16978661)
- DIO1, DIO2, DIO3 (PMID 30561685)
- SLC22A6, SLC22A8 (PMID 29045746)
- PON1 (PMID 12871208)

Linoleic Acid results in decreased expression of mRNA:
- ASCL2, FABP1, FABP3, PPARD (PMID 15708366)
- EDN1, NOS3 (PMID 16895544)
- ABCG1 (PMID 16730733)
- MMP9 (PMID 23288142)
- PPARG (PMID 11172467)

Linoleic Acid results in increased expression of mRNA:
- CYP2A6, GSTA1, NFE2L2 (PMID 28555106)
- FADS2, SCD (PMID 21457203)
- PPARA, PPARD (PMID 11172467)
- BCHE (PMID 27106529)
- PPARGC1A (PMID 23056435)

Linoleic Acid results in decreased expression of protein:
- IL2, IL4, IL5 (PMID 16305726)
- ABCG1 (PMID 16730733)
- EDN1 (PMID 16895544)
- PPARG (PMID 11172467)

Linoleic Acid binds to protein:
- PPARA, PPARD, PPARG (PMID 23843199)
- RXRA (PMID 16258897)

Linoleic Acid metabolite results in increased expression of mRNA:
- GCLM, HMOX1, NQO1 (PMID 26879219)

Linoleic Acid results in increased activity of protein:
- PPARA, PPARD, PPARG (PMID 25786526)

Linoleic Acid results in increased secretion of protein:
- HAVCR1 (PMID 31686351)
- IL6 (PMID 21457203)

Linoleic Acid results in increased degradation of protein:
- ABCA1 (PMID 16118212)

Linoleic Acid results in increased phosphorylation of protein:
- ABCA1 (PMID 16118212)

Linoleic Acid results in decreased secretion of protein:
- CGB3 (PMID 15708366)

Linoleic Acid affects the expression of protein:
- IL6 (PMID 16305726)

Linoleic Acid metabolite results in increased expression of protein:
- NFE2L2 (PMID 26879219)

Linoleic Acid results in decreased susceptibility to protein:
- TNF (PMID 22683933)

Interactions in context:
- 1-Butanol inhibits the reaction [Linoleic Acid inhibits the reaction [ABCA1 protein results in increased export of Cholesterol]] (PMID 16118212)
- Linoleic Acid inhibits the reaction [ABCA1 protein results in increased export of Cholesterol] (PMID 16118212)
- Linoleic Acid inhibits the reaction [APOA1 protein affects the reaction [ABCA1 protein results in increased transport of Cholesterol]] (PMID 16118212)
- Linoleic Acid inhibits the reaction [APOA1 protein affects the reaction [ABCA1 protein results in increased transport of Phospholipids]] (PMID 16118212)
- PLD2 protein inhibits the reaction [Linoleic Acid inhibits the reaction [APOA1 protein affects the reaction [ABCA1 protein results in increased export of Cholesterol]]] (PMID 16118212)
- triacsin C inhibits the reaction [Linoleic Acid inhibits the reaction [ABCA1 protein results in increased transport of Cholesterol]] (PMID 16118212)
- triacsin C inhibits the reaction [Linoleic Acid inhibits the reaction [ABCA1 protein results in increased transport of Phospholipids]] (PMID 16118212)
- triacsin C inhibits the reaction [Linoleic Acid results in increased degradation of ABCA1 protein] (PMID 16118212)
- Linoleic Acid inhibits the reaction [Tetrachlorodibenzodioxin promotes the reaction [AHR protein binds to CYP1A1 promoter]] (PMID 18001219)
- Linoleic Acid inhibits the reaction [Tetrachlorodibenzodioxin promotes the reaction [AHR protein binds to PTGS2 promoter]] (PMID 18001219)
- ALOX15 protein results in increased oxidation of Linoleic Acid (PMID 25786526)
- Linoleic Acid affects the reaction [PPARA protein binds to CREBBP protein] (PMID 19263263)
- [Oleic Acid co-treated with Linoleic Acid] results in increased expression of CYCS protein (PMID 27016407)
- NFE2L2 protein promotes the reaction [Linoleic Acid results in increased expression of CYP2A6 mRNA] (PMID 28555106)
- NFE2L2 protein promotes the reaction [Linoleic Acid results in increased expression of CYP2A6 protein] (PMID 28555106)
- CYP2C19 protein results in increased metabolism of [Linoleic Acid co-treated with NADP] (PMID 16978661)
- CYP2C9 protein results in increased metabolism of [Linoleic Acid co-treated with NADP] (PMID 16978661)
- [Linoleic Acid co-treated with Testosterone] results in increased expression of FADS2 mRNA (PMID 21457203)
- NFE2L2 protein promotes the reaction [Linoleic Acid results in increased expression of GSTA1 mRNA] (PMID 28555106)
- NFE2L2 mRNA promotes the reaction [Linoleic Acid metabolite results in increased expression of HMOX1 mRNA] (PMID 26879219)
- Linoleic Acid inhibits the reaction [IYD protein results in increased metabolism of Monoiodotyrosine] (PMID 33352258)
- Linoleic Acid inhibits the reaction [Tetradecanoylphorbol Acetate results in increased phosphorylation of and results in increased activity of MAPK3 protein] (PMID 23288142)
- Linoleic Acid results in decreased expression of and results in decreased activity of MMP9 protein (PMID 23288142)
- Linoleic Acid affects the reaction [Zymosan analog affects the localization of NCF1 protein] (PMID 12101222)
- Linoleic Acid affects the reaction [Zymosan analog affects the localization of NCF2 protein] (PMID 12101222)
- Linoleic Acid promotes the reaction [PPARA protein binds to NCOA1 protein] (PMID 19263263)
- Linoleic Acid promotes the reaction [PPARA protein binds to NCOA2 protein] (PMID 19263263)
- Linoleic Acid inhibits the reaction [PON1 protein results in increased hydrolysis of Paraoxon] (PMID 15375178)
- Linoleic Acid inhibits the reaction [PON1 protein results in increased hydrolysis of phenylacetic acid] (PMID 15375178)
- [Bezafibrate binds to and results in increased activity of PPARA protein] which results in increased oxidation of Linoleic Acid (PMID 20404010)
- Linoleic Acid binds to and results in increased activity of PPARA protein (PMID 10403814, 15491415, 16731579)
- Linoleic Acid binds to and results in increased activity of PPARB protein (PMID 16731579)
- Resveratrol inhibits the reaction [Linoleic Acid results in increased expression of PPARG protein] (PMID 25672876)
- Linoleic Acid inhibits the reaction [Benzo(a)pyrene results in increased expression of PTGS2 mRNA] (PMID 18001219)
- Linoleic Acid inhibits the reaction [Tetrachlorodibenzodioxin results in increased expression of PTGS2 mRNA] (PMID 18001219)
- Linoleic Acid binds to and results in increased activity of RXRA protein (PMID 16731579)
- [Linoleic Acid co-treated with Testosterone] results in increased expression of SCD mRNA (PMID 21457203)

Effects on cell and tissue processes:
- Linoleic Acid results in decreased cell cycle, in Pancreas, Cell Line, Tumor (PMID 16201853)
- Linoleic Acid results in increased cell death, in Hep G2 Cells (PMID 28555106)
- [Linoleic Acid co-treated with alpha-Linolenic Acid] affects the reaction [betulin affects the reaction [[BRAF protein affects the susceptibility to Vemurafenib] which affects cell population proliferation]], in Skin, Cell Line, Tumor (PMID 29950559)
- [Linoleic Acid co-treated with alpha-Linolenic Acid] affects the reaction [fatostatin affects the reaction [[BRAF protein affects the susceptibility to Vemurafenib] which affects cell population proliferation]], in Skin, Cell Line, Tumor (PMID 29950559)
- [Linoleic Acid co-treated with alpha-Linolenic Acid] affects the reaction [SREBF1 protein affects the reaction [[BRAF protein affects the susceptibility to Vemurafenib] which affects cell population proliferation]], in Skin, Cell Line, Tumor (PMID 29950559)
- [Linoleic Acid co-treated with alpha-Linolenic Acid] promotes the reaction [[TVB-3664 co-treated with trametinib] results in decreased cell population proliferation], in Melanocytes, Cell Line, Tumor (PMID 37072838)
- Linoleic Acid promotes the reaction [APP protein modified form results in decreased cellular metabolic process], in Neurons, Cell Line, Tumor (PMID 28721267)
- Linoleic Acid results in decreased cellular metabolic process, in Kidney Tubules, Proximal, Cell Line (PMID 31686351)
- [[Vehicle Emissions results in increased abundance of Air Pollutants] which affects cellular metabolic process] which affects the abundance of Linoleic Acid, in Lung (PMID 37141245)
- [Ribavirin affects fatty acid metabolic process] which results in decreased abundance of Linoleic Acid, in Lung, Cell Line, Tumor (PMID 36529159)
- [shuanghuang shengbai affects fatty acid metabolic process] which affects the abundance of Linoleic Acid, in Lung, Cell Line, Tumor, Serum (PMID 36933457)
- [Linoleic Acid co-treated with Testosterone] results in increased lipid biosynthetic process, in Sebaceous Glands, Cell Line (PMID 21457203)
- [alpha-Linolenic Acid co-treated with Linoleic Acid] inhibits the reaction [fatostatin promotes the reaction [Vemurafenib results in increased lipid catabolic process]], in Skin, Cell Line, Tumor, Mitochondria (PMID 29950559)
- [alpha-Linolenic Acid co-treated with Linoleic Acid] inhibits the reaction [Vemurafenib promotes the reaction [fatostatin results in increased lipid catabolic process]], in Skin, Cell Line, Tumor, Mitochondria (PMID 29950559)
- Linoleic Acid affects negative regulation of cell migration, in MCF-7 Cells (PMID 23288142)
- Linoleic Acid metabolite inhibits the reaction [Hydrogen Peroxide results in increased positive regulation of cell death], in Hep G2 Cells (PMID 26879219)
- Linoleic Acid inhibits the reaction [Tetradecanoylphorbol Acetate affects positive regulation of ERK1 and ERK2 cascade], in MCF-7 Cells (PMID 23288142)
- [Pesticides results in increased positive regulation of fatty acid biosynthetic process] which results in increased abundance of Linoleic Acid, in Liver (PMID 27203212)
- Linoleic Acid results in increased positive regulation of lipid storage, in Sebaceous Glands, Epithelial Cells, Cell Line, Transformed (PMID 25672876)
- [mancozeb co-treated with Oleic Acid co-treated with Linoleic Acid] results in increased positive regulation of lipid storage, in Hep G2 Cells (PMID 27016407)
- [Oleic Acid co-treated with Linoleic Acid] results in increased positive regulation of lipid storage, in Hep G2 Cells (PMID 27016407)
- Resveratrol inhibits the reaction [Linoleic Acid results in increased positive regulation of lipid storage], in Sebaceous Glands, Epithelial Cells, Cell Line, Transformed (PMID 25672876)
- Linoleic Acid inhibits the reaction [Tetradecanoylphorbol Acetate affects positive regulation of NF-kappaB transcription factor activity], in MCF-7 Cells (PMID 23288142)
- [Linoleic Acid co-treated with alpha-Linolenic Acid] promotes the reaction [[TVB-3664 co-treated with trametinib] results in increased positive regulation of unsaturated fatty acid biosynthetic process], in Melanocytes, Cell Line, Tumor (PMID 37072838)
- Linoleic Acid affects reactive oxygen species metabolic process, in Kidney Tubules, Proximal, Cell Line (PMID 31686351)
- [Linoleic Acid affects reactive oxygen species metabolic process] which results in increased abundance of Reactive Oxygen Species, in Kidney Tubules, Proximal, Cell Line (PMID 31686351)
- Linoleic Acid analog affects reactive oxygen species metabolic process, in Kidney Tubules, Proximal, Cell Line (PMID 31686351)
- [Linoleic Acid analog affects reactive oxygen species metabolic process] which results in increased abundance of Reactive Oxygen Species, in Kidney Tubules, Proximal, Cell Line (PMID 31686351)
- Linoleic Acid affects regulation of mitochondrial membrane potential, in Kidney Tubules, Proximal, Cell Line, Mitochondria (PMID 31686351)
- Linoleic Acid analog affects regulation of mitochondrial membrane potential, in Kidney Tubules, Proximal, Cell Line, Mitochondria (PMID 31686351)
- [Oxygen deficiency results in increased triglyceride biosynthetic process] which results in increased abundance of Linoleic Acid, in Prostate, Cell Line, Tumor, Extracellular Vesicles (PMID 26087400)
